Pathway figure: The antigen presentation pathway was downregulated in the GF mice
Paper: Multi-omics Comparative Analysis Reveals Multiple Layers of Host Signaling Pathway Regulation by the Gut Microbiota. Nathan P. Manes, et al. mSystems. 2017 Sep-Oct;2(5):e00107-17. PMC5655592, F3
Candidate Homo sapiens genes, from OCR of the figure and alias matching: CD4, TAP2, TAP1, AN, PSMA2, PSMA4, PSMA3, PSMB2, PSMB1, PSMB3, CALR, PDIA3, PSMB10, PSME1, ALB, CDC42
Candidate Mus musculus genes, from OCR of the figure and alias matching: Cd4, Tap2, Tap1, Psma2, Psma4, Psma3, Psmb2, Psmb1, Psmb3, Calr, Pdia3, Psmb10, Psme1, Alb, 20S, Cdc42

Caption: (A) The antigen presentation pathway was downregulated in the GF mice. Each pathway node was dually colored using the transcriptome (left) and proteome (right) data subsets. The immunoproteasome complex is from the protein ubiquitination pathway. The statistical significance data were qe (transcriptome, downregulated) = 1.0E−14, qe (proteome, downregulated) = 6.6E−10, qe (meta-analysis, downregulated) = 1.9E−3, Pc (transcriptome) = 3.4E−3, and Pc (meta-analysis) = 3.9E−2. The proteome node-level intraset concordancy data were not statistically significant, but they were close (Pc = 6.5E−2; significance level = 0.05). CALR, calreticulin; CLIP, class II-associated invariant chain peptide; CNX, calnexin; ER, endoplasmic reticulum; MHC, major histocompatibility complex; TPN, tapasin. (B) The concordant[T,P] network of biological pathways formed two independent clusters related to the immune system (left) and metabolism (right). Each node depicts a significantly enriched biological pathway, and each edge depicts at least one instance of overlapping genes that were significantly affected by germ status. Pathways were classified as upregulated if the annotation enrichment was maximally significant by analyzing only the upregulated genes and likewise for the downregulated pathways. IL-4, interleukin-4.
